# References for The Triflin Toxin (Triflin or CRISP) Family (TC 8.B.9)

Aoki, N., A. Sakiyama, K. Kuroki, K. Maenaka, D. Kohda, M. Deshimaru, and S. Terada. (2008). Serotriflin, a CRISP family protein with binding affinity for small serum protein-2 in snake serum. Biochim. Biophys. Acta. 1784: 621-628.
Karantanos, T., R. Tanimoto, K. Edamura, T. Hirayama, G. Yang, A.A. Golstov, J. Wang, S. Kurosaka, S. Park, and T.C. Thompson. (2014). Systemic GLIPR1-ΔTM protein as a novel therapeutic approach for prostate cancer. Int J Cancer 134: 2003-2013.
Morrissette, J., J. Krätzschmar, B. Haendler, R. el-Hayek, J. Mochca-Morales, B.M. Martin, J.R. Patel, R.L. Moss, W.D. Schleuning, and R. Coronado. (1995). Primary structure and properties of helothermine, a peptide toxin that blocks ryanodine receptors. Biophys. J. 68: 2280-2288.
Shikamoto, Y., K. Suto, Y. Yamazaki, T. Morita, and H. Mizuno. (2005). Crystal structure of a CRISP family Ca2+ -channel blocker derived from snake venom. J. Mol. Biol. 350: 735-743.
Sunagar, K., W.E. Johnson, S.J. O'Brien, V. Vasconcelos, and A. Antunes. (2012). Evolution of CRISPs associated with toxicoferan-reptilian venom and mammalian reproduction. Mol Biol Evol 29: 1807-1822.
Zhou, Q., Q.L. Wang, X. Meng, Y. Shu, T. Jiang, T. Wagenknecht, C.C. Yin, S.F. Sui, and Z. Liu. (2008). Structural and functional characterization of ryanodine receptor-natrin toxin interaction. Biophys. J. 95: 4289-4299.